Lipoprotein biosynthesis (diacylglyceryl transfer) in Lactococcus lactis subsp. cremoris (strain MG1363)

Class: Protein modification

Member: Phosphatidylglycerol--prolipoprotein diacylglyceryl transferase, gene lgt (llmg_0583), UniProt A2RIT7, EC 2.5.1.145
  L-cysteinyl-[prolipoprotein] + a 1,2-diacyl-sn-glycero-3-phospho-(1'-sn-glycerol) = an S-1,2-diacyl-sn-glyceryl-L-cysteinyl-[prolipoprotein] + sn-glycerol 1-phosphate + H(+) [RHEA:56712]
  Location: Cell membrane; Multi-pass membrane protein
  Function: Catalyzes the transfer of the diacylglyceryl group from phosphatidylglycerol to the sulfhydryl group of the N-terminal cysteine of a prolipoprotein, the first step in the formation of mature lipoproteins.
  Evidence for the pathway: by sequence model
